POT1: innate immunity interactions
Curated in InnateDB. Organism: Homo sapiens.

- TRIP6 interacts with POT1 (physical association). coimmunoprecipitation, fibrosarcoma cell line, PMID 20634563